MNXR190535: N-acetyl-D-mannosamine transport via PTS

Reaction: N-acetyl-D-mannosamine (MNXM1105881) [side 1] + 2 H(+) (MNXM1) [side 2] + phosphoenolpyruvate (MNXM73) [side 2] = N-acetyl-D-mannosamine 6-phosphate (MNXM1105998) [side 2] + pyruvate (MNXM23) [side 2]
Mass and charge balanced. Transport between compartments.

The same reaction in each source database:
- BiGG ACMANApts (N-acetyl-D-mannosamine transport via PTS): N-Acetyl-D-mannosamine 6-phosphate [cytosol] + Pyruvate [cytosol] = Phosphoenolpyruvate [cytosol] + N-Acetyl-D-mannosamine [extracellular]
- BiGG ACMANAptspp (N-acetyl-D-mannosamine transport via PTS (periplasm)): N-Acetyl-D-mannosamine 6-phosphate [cytosol] + Pyruvate [cytosol] = Phosphoenolpyruvate [cytosol] + N-Acetyl-D-mannosamine [periplasm]
- ModelSEED rxn08046 (N-acetyl-D-mannosamine transport via PTS  (periplasm); ACMANAptspp; N-acetyl-D-mannosamine transport via PTS): Phosphoenolpyruvate [inside] + N-Acetyl-D-mannosamine [outside] = Pyruvate [inside] + N-Acetylmannosamine 6-phosphate [inside]
- ModelSEED rxn10183 (N-acetyl-D-mannosamine transport via PTS; ACMANApts): Phosphoenolpyruvate [inside] + N-Acetyl-D-mannosamine [outside] = Pyruvate [inside] + N-Acetylmannosamine 6-phosphate [inside]
